Regulon: RutR regulon
Organism: Escherichia coli str. K-12 substr. MG1655
Source: RegPrecise 3
Regulator type: Transcription factor
Regulation mode: repressor
Size: 10 genes in 3 operons
Method: comparative genomics reconstruction; positions are relative to the first gene's start codon
Biological process: Pyrimidine utilization
Effector: Uracil
Regulator family: TetR
Regulator locus tag: b1013
Regulog: RutR - Enterobacteriales

Regulated operons:
Operon rutR
  Site: AGTGGACTAAACGGTCAAAA at -124 (score 4.3)
  rutR (b1013): Transcriptional regulator RutR of pyrimidine catabolism, TetR family
Operon rutA-rutB-rutC-rutD-rutE-rutF-rutG
  Site: TTTTGACCGTTTAGTCCACT at -126 (score 6.2)
  rutA (b1012): Pyrimidine oxygenase
  rutB (b1011): Peroxyureidoacrylate / ureidoacrylate amido hydrolase
  rutC (b1010): Aminoacrylate peracid reductase
  rutD (b1009): Aminoacrylate hydrolase
  rutE (b1008): 3-hydroxy propionic acid dehydrogenase
  rutF (b1007): Flavin reductase
  rutG (b1006): Uracil permease
Operon carA-carB
  Site: TTTTGACCATTTGGTCCACT at -294 (score 6.5)
  carA (b0032): Carbamoyl-phosphate synthase small chain (EC 6.3.5.5)
  carB (b0033): Carbamoyl-phosphate synthase large chain (EC 6.3.5.5)
